XMP biosynthesis via salvage pathway in Pseudomonas savastanoi pv. phaseolicola (strain 1448A / Race 6) (Pseudomonas syringae pv. phaseolicola (strain 1448A / Race 6))

Class: Purine metabolism

Sub-pathway: XMP from xanthine
Step 1 of 1: Xanthine phosphoribosyltransferase, gene xpt (PSPPH_0081), UniProt Q48QC3, EC 2.4.2.22
  XMP + diphosphate = xanthine + 5-phospho-alpha-D-ribose 1-diphosphate [RHEA:10800]
  Location: Cytoplasm
  Evidence for the pathway: by sequence model
